O1a-O7a:*-C7a:C1b-C1b
KEGG reaction class RC00041 (atom-type changes at the reaction centre, the different atoms and the matched atoms)

Substrate-product pairs:
- D-Glucose / 6-Acetyl-D-glucose
- D-Glucose / 6-Tuliposide A
- D-Glucose / 6-Tuliposide B
- D-Glucose / Glucose monomycolate
- L-Serine / O-Acetyl-L-serine
- sn-Glycerol 3-phosphate / 1-Acyl-sn-glycerol 3-phosphate
- Glycerone phosphate / Acylglycerone phosphate
- Glycerone phosphate / 2-Oxo-3-(phosphooxy)propyl 3-oxoalkanoate
- Choline / Sinapine
- Choline / Acylcholine
- Choline / Acetylcholine
- Glycerol / 1-Acylglycerol
- CMP-N-acetylneuraminate / CMP-N-acetyl-9-O-acetyl-beta-neuraminate
- Phosphatidylcholine / 2-Acyl-sn-glycero-3-phosphocholine
- Diacylglycerol / Triacylglycerol
- Diacylglycerol / 2-Acylglycerol
- Maltose / Acetyl-maltose
- L-Homoserine / O-Acetyl-L-homoserine
- L-Homoserine / O-Succinyl-L-homoserine
- N-Acetylneuraminate / N-Acetyl-9-O-acetylneuraminate
- Long-chain alcohol / Long-chain alcohol wax ester
- Phosphatidylglycerol / 3-O-L-Alanyl-1-O-phosphatidylglycerol
- Phosphatidylglycerol / 3-O-L-Lysyl-1-O-phosphatidylglycerol
- Phosphatidylglycerol / Aminoacyl-phosphatidylglycerol
- Phosphatidylethanolamine / 2-Acyl-sn-glycero-3-phosphoethanolamine
- Dolichol / Acyldolichol
- Dolichol / Dolichyl palmitate
- Tobramycin / Nebramycin 5'
- Phosphatidate / 2-Acyl-sn-glycerol 3-phosphate
- Triacylglycerol / 1,2-Diacyl-sn-glycerol
- Ethanol / Ethyl acetate
- Ethanol / Urethane
- Ethanol / Long-chain-fatty-acyl ethyl ester
- Ethanol / Ethyl cinnamate
- Retinol / Retinyl ester
- Retinol / Retinyl palmitate
- Benzyl alcohol / Cetraxate benzyl ester
- Benzyl alcohol / N-Benzyloxycarbonylglycine
- Benzyl alcohol / N(alpha)-Benzyloxycarbonyl-L-leucine
- Benzyl alcohol / Benzyl benzoate
- Benzyl alcohol / Benzyl acetate
- Coniferyl alcohol / Coniferyl acetate
- beta-D-Galactoside / 6-Acetyl-beta-D-galactoside
- 1,2-Diacyl-sn-glycerol / 2-Acylglycerol
- sn-Glycero-3-phosphocholine / 1-Acyl-sn-glycero-3-phosphocholine
- Cortisol / Cortisol 21-acetate
- Kanamycin B / Nebramycin factor 4
- 11-cis-Retinol / 11-cis-Retinyl palmitate
- Cephalosporin C / Deacetylcephalosporin C
- Chloramphenicol / Chloramphenicol 3-acetate
- alpha,alpha-Trehalose / alpha,alpha'-Trehalose 6-mycolate
- alpha,alpha-Trehalose / Trehalose mycolic-beta-ketoester
- alpha,alpha-Trehalose / Trehalose monomycolate
- 1-O-Galloyl-beta-D-glucose / 1-O,6-O-Digalloyl-beta-D-glucose
- sn-Glycero-3-phosphoethanolamine / 1-Acyl-sn-glycero-3-phosphoethanolamine
- Ethylene glycol / 4-(2-Hydroxyethoxycarbonyl)benzoate
- Phytol / Chlorophyll a
- Phytol / Chlorophyll b
- Kanamycin A / 6''-O-Carbamoylkanamycin A
- Cinnamyl alcohol / Cinnamyl acetate
- 2-Ethylhexan-1-ol / Bis(2-ethylhexyl)phthalate
- 4-Coumaryl alcohol / Coumaryl acetate
- Mucus glycoprotein / O-Palmitoylglycoprotein
- Myelin proteolipid / Myelin proteolipid O-palmitoylprotein
- Phosphatidylserine / 2-Acyl-sn-glycero-3-phosphoserine
- Deacetylcephalosporin C / O-Carbamoyl-deacetylcephalosporin C
- 3-Carbamoyloxymethylcephem / 3-Hydroxymethyl ceph-3-em-4-carboxylate
- 1,2-Diacyl-3-beta-D-galactosyl-sn-glycerol / 2-Acyl-3-O-(beta-D-galactosyl)-sn-glycerol
- 1,2-Diacyl-3-beta-D-galactosyl-sn-glycerol / Acyl1-monogalactosyl-diacylglycerol
- 1-Alkyl-2-acetyl-sn-glycerol / 1-O-Alkyl-2-acetyl-3-acyl-sn-glycerol
- Palmitoylphosphatidylcholine / 2-Acyl-sn-glycero-3-phosphocholine
- Flavonol 3-O-beta-D-glucoside / Flavonol 3-O-(6-O-malonyl-beta-D-glucoside)
- alpha,alpha'-Trehalose 6-mycolate / alpha,alpha'-Trehalose 6,6'-bismycolate
- alpha-2,8-Linked polymer of sialic acid / Polysialic acid acetylated at O-9
- 5-(4-Acetoxybut-1-ynyl)-2,2'-bithiophene / 5-(4-Hydroxybut-1-ynyl)-2,2'-bithiophene
- Apigenin 7-O-beta-D-glucoside / Apigenin 7-(6''-malonylglucoside)
- Retinyl-ester-(cellular-retinol-binding-protein) / Retinol-(cellular-retinol-binding-protein)
- Apigenin 7-O-[beta-D-apiosyl-(1->2)-beta-D-glucoside] / Malonylapiin
- Biochanin A-beta-D-glucoside / Biochanin A 7-O-(6-O-malonyl-beta-D-glucoside)
- Isoquercitrin / Quercetin 3-O-(6-O-malonyl-beta-D-glucoside)
- Propane-1-ol / Propyl cinnamate
- Anthocyanidin-3,5-diglucoside / Anthocyanidin 3-glucoside-5-hydroxycinnamoylglucoside
- 3-Methylbutanol / Isoamyl acetate
- Felbamate / 2-Phenyl-1,3-propanediol monocarbamate
- 3-Hexenol / (3Z)-Hex-3-en-1-yl acetate
- Betanin / Lampranthin II
- Cyanidin 3-O-glucoside / Cyanidin 3-O-(6-O-p-coumaroyl)glucoside
- Cyanidin 3-O-glucoside / Cyanidin 3-O-(6-O-malonyl-beta-D-glucoside)
- Cyanidin 3-O-glucoside / Cyanidin 3-(6-p-caffeoyl)glucoside
- Cyanidin 3-O-(6''-glucosyl-2''-xylosylgalactoside) / Cyanidin 3-O-[6-O-(6-O-4-hydroxycinnamoyl-beta-D-glucosyl)-2-O-beta-D-xylosyl-beta-D-galactoside]
- Cyanidin 3,5-O-diglucoside / Cyanidin 3-O-(6-O-p-coumaroyl)glucoside-5-O-glucoside
- Cyanidin 3,5-O-diglucoside / Cyanidin 3-O-beta-D-glucoside 5-O-(6-coumaroyl-beta-D-glucoside)
- Cyanidin 3,5-O-diglucoside / Cyanidin 3-glucoside 5-caffeoylglucoside
- Gentiodelphin / Albireodelphin
- Pelargonin / Pelargonidin 3-O-(6-caffeoyl-beta-D-glucoside) 5-O-beta-D-glucoside
- Pelargonin / Pelargonidin 3-O-beta-D-glucoside 5-O-(6-coumaroyl-beta-D-glucoside)
- Pelargonin / Pelargonidin 3-glucoside 5-caffeoylglucoside
- Genistin / Malonylgenistin
- Daidzin / Malonyldaidzin
- Ononin / Formononetin 7-O-(6-O-malonyl-beta-D-glucoside)
- Trifolirhizin / (-)-Maackiain-3-O-glucosyl-6''-O-malonate
- Stemmadenine / Stemmadenine acetate
- Cyanidin 3-O-(6-O-p-coumaroyl)glucoside-5-O-glucoside / Malonylshisonin
- Pelargonidin 3-O-glucoside / Pelargonidin 3-O-(6-O-malonyl-beta-D-glucoside)
- Pelargonidin 3-O-glucoside / Pelargonidin 3-O-(6-caffeoyl-beta-D-glucoside)
- Pelargonidin 3-O-glucoside / Pelargonidin 3-(6-p-coumaroyl)glucoside
- Delphinidin 3-O-glucoside / Delphinidin 3-O-(6''-O-malonyl)-beta-D-glucoside
- Delphinidin 3-O-glucoside / Delphinidin 3-O-(6-caffeoyl-beta-D-glucoside)
- Delphinidin 3-O-glucoside / Delphinidin 3-(6-p-coumaroyl)glucoside
- Kaempferol 3-sophorotrioside / Kaempferol 3-O-[6-(4-coumaroyl)-beta-D-glucosyl-(1->2)-beta-D-glucosyl-(1->2)-beta-D-glucoside]
- Pelargonidin 3-O-(6-caffeoyl-beta-D-glucoside) 5-O-beta-D-glucoside / 4'''-Demalonylsalvianin
- Capecitabine / 1-Pentanol
- Anthocyanidin 3-O-beta-D-glucoside / Anthocyanidin 3-O-(6-O-malonyl-beta-D-glucoside)
- Anthocyanidin 3-O-beta-D-glucoside / Anthocyanidin 3-O-[6-O-(4-hydroxycinnamoyl)-beta-D-glucoside]
- 1'-Hydroxy-gamma-carotene glucoside / 1'-Hydroxy-gamma-carotene glucoside ester
- Hydroxychlorobactene glucoside / Hydroxychlorobactene glucoside ester
- Glucosyl-4,4'-diaponeurosporenoate / Staphyloxanthin
- Glycitin / Malonylglycitin
- (-)-Medicocarpin / Medicarpin 3-O-glucoside-6'-malonate
- Delphinidin 3,5-diglucoside / Delphinidin 3-glucoside 5-caffoyl-glucoside
- Delphinidin 3,5-diglucoside / Delphinidin 3-O-beta-D-glucoside 5-O-(6-coumaroyl-beta-D-glucoside)
- 1-Acyl-sn-glycero-3-phosphoserine / Glycerophosphoserine
- 16-Feruloyloxypalmitate / 16-Hydroxypalmitate
- (3-Phenoxyphenyl)methanol / trans-Permethrin
- Versiconal hemiacetal acetate / Versiconal
- Versiconol acetate / Versiconol
- [Wnt]-O-(9Z)-hexadec-9-enoyl-L-serine / [Wnt]-L-serine
- 2-O-(alpha-D-Mannosyl)-1-phosphatidyl-1D-myo-inositol / 2-O-(6-O-Acyl-alpha-D-mannosyl)-1-phosphatidyl-1D-myo-inositol
- 2,6-Di-O-alpha-D-mannosyl-1-phosphatidyl-1D-myo-inositol / 2-O-(6-O-Acyl-alpha-D-mannosyl)-6-O-alpha-D-mannosyl-1-phosphatidyl-1D-myo-inositol
- 2-O-[alpha-D-Glucopyranosyl-(1->6)-alpha-D-glucopyranosyl]-D-glycerate / 2-O-[6-O-Octanoyl-alpha-D-glucopyranosyl-(1->6)-alpha-D-glucopyranosyl]-D-glycerate
- Trehalose monomycolate / Trehalose dimycolate

Reactions:
- 2 1-O-Galloyl-beta-D-glucose <=> D-Glucose + 1-O,6-O-Digalloyl-beta-D-glucose (R00049)
- 6-Acetyl-D-glucose + H2O <=> D-Glucose + Acetate (R00327)
- L-Serine + Acetyl-CoA <=> O-Acetyl-L-serine + CoA (R00586)
- sn-Glycerol 3-phosphate + Acyl-CoA <=> 1-Acyl-sn-glycerol 3-phosphate + CoA (R00851)
- Acyl-CoA + Glycerone phosphate <=> CoA + Acylglycerone phosphate (R01013)
- Acetyl-CoA + Choline <=> CoA + Acetylcholine (R01023)
- Acetylcholine + H2O <=> Choline + Acetate (R01026)
- Acylcholine + H2O <=> Choline + Carboxylate (R01029)
- Phosphatidylcholine + H2O <=> 2-Acyl-sn-glycero-3-phosphocholine + Carboxylate (R01314)
- Phosphatidylcholine + H2O <=> 2-Acyl-sn-glycero-3-phosphocholine + Fatty acid (R01316)
- Acyl-CoA + 2-Acyl-sn-glycero-3-phosphocholine <=> CoA + Phosphatidylcholine (R01319)
- 1-Acylglycerol + H2O <=> Glycerol + Fatty acid (R01351)
- Acyl-CoA + 2-Acylglycerol <=> CoA + Diacylglycerol (R01368)
- Triacylglycerol + H2O <=> Diacylglycerol + Carboxylate (R01369)
- Acetyl-CoA + Maltose <=> CoA + Acetyl-maltose (R01556)
- Acetyl-CoA + L-Homoserine <=> CoA + O-Acetyl-L-homoserine (R01776)
- Succinyl-CoA + L-Homoserine <=> CoA + O-Succinyl-L-homoserine (R01777)
- Acetyl-CoA + N-Acetylneuraminate <=> CoA + N-Acetyl-9-O-acetylneuraminate (R01808)
- Acyl-CoA + Long-chain alcohol <=> CoA + Long-chain alcohol wax ester (R01999)
- Phosphatidylethanolamine + H2O <=> 2-Acyl-sn-glycero-3-phosphoethanolamine + Fatty acid (R02054)
- Palmitoyl-CoA + Dolichol <=> CoA + Dolichyl palmitate (R02138)
- Acyl-CoA + 2-Acyl-sn-glycerol 3-phosphate <=> CoA + Phosphatidate (R02242)
- Triacylglycerol + H2O <=> 1,2-Diacyl-sn-glycerol + Fatty acid (R02250)
- Triacylglycerol + CoA <=> 1,2-Diacyl-sn-glycerol + Acyl-CoA (R02251)
- Urethane + H2O <=> Ethanol + CO2 + Ammonia (R02359)
- Acyl-CoA + Retinol <=> CoA + Retinyl ester (R02366)
- Palmitoyl-CoA + Retinol <=> CoA + Retinyl palmitate (R02367)
- Retinyl palmitate + H2O <=> Retinol + Hexadecanoic acid (R02368)
- Sinapine + H2O <=> Sinapate + Choline (R02381)
- N-Benzyloxycarbonylglycine + H2O <=> Benzyl alcohol + CO2 + Glycine (R02551)
- N(alpha)-Benzyloxycarbonyl-L-leucine + H2O <=> Benzyl alcohol + CO2 + L-Leucine (R02552)
- Acetyl-CoA + beta-D-Galactoside <=> CoA + 6-Acetyl-beta-D-galactoside (R02616)
- 2,3-Dehydroacyl-CoA + sn-Glycerol 3-phosphate <=> CoA + 1-Acyl-sn-glycerol 3-phosphate (R02617)
- Long-chain-fatty-acyl ethyl ester + H2O <=> Long-chain fatty acid + Ethanol (R02682)
- 1,2-Diacyl-sn-glycerol + H2O <=> 2-Acylglycerol + Fatty acid (R02688)
- 2,3-Dehydroacyl-CoA + 1,2-Diacyl-sn-glycerol <=> CoA + Triacylglycerol (R02694)
- 1-Acyl-sn-glycero-3-phosphocholine + H2O <=> sn-Glycero-3-phosphocholine + Fatty acid (R02746)
- Acetyl-CoA + Cortisol <=> CoA + Cortisol 21-acetate (R02837)
- L-Alanyl-tRNA + Phosphatidylglycerol <=> tRNA(Ala) + 3-O-L-Alanyl-1-O-phosphatidylglycerol (R03039)
- 11-cis-Retinyl palmitate + H2O <=> 11-cis-Retinol + Hexadecanoic acid (R03049)
- Cephalosporin C + H2O <=> Deacetylcephalosporin C + Acetate (R03062)
- Cephalosporin C + CoA <=> Deacetylcephalosporin C + Acetyl-CoA (R03064)
- Acetyl-CoA + Chloramphenicol <=> CoA + Chloramphenicol 3-acetate (R03065)
- D-Glucose + Sinapine <=> 1-O-Sinapoyl-beta-D-glucose + Choline (R03075)
- 1-Acyl-sn-glycero-3-phosphoethanolamine + H2O <=> Fatty acid + sn-Glycero-3-phosphoethanolamine (R03416)
- Cetraxate benzyl ester + H2O <=> Cetraxate + Benzyl alcohol (R03612)
- L-Lysyl-tRNA + Phosphatidylglycerol <=> tRNA(Lys) + 3-O-L-Lysyl-1-O-phosphatidylglycerol (R03771)
- 2,3-Dehydroacyl-CoA + 2-Acylglycerol <=> CoA + 1,2-Diacyl-sn-glycerol (R03838)
- Palmitoyl-CoA + Mucus glycoprotein <=> CoA + O-Palmitoylglycoprotein (R04021)
- Palmitoyl-CoA + Myelin proteolipid <=> CoA + Myelin proteolipid O-palmitoylprotein (R04022)
- Phosphatidylserine + H2O <=> 2-Acyl-sn-glycero-3-phosphoserine + Fatty acid (R04034)
- Triacylglycerol + 3beta-Hydroxysteroid <=> Diacylglycerol + 3beta-Hydroxysteroid ester (R04055)
- Bis(2-ethylhexyl)phthalate + H2O <=> Mono-(2-ethylhexyl)phthalate + 2-Ethylhexan-1-ol (R04202)
- Phosphatidylcholine + Dolichol <=> Acyldolichol + 1-Acyl-sn-glycero-3-phosphocholine (R04227)
- Carbamoyl phosphate + 3-Hydroxymethyl ceph-3-em-4-carboxylate <=> Orthophosphate + 3-Carbamoyloxymethylcephem (R04281)
- Malonyl-CoA + Flavonol 3-O-beta-D-glucoside <=> CoA + Flavonol 3-O-(6-O-malonyl-beta-D-glucoside) (R04356)
- Acyl-CoA + 1-Alkyl-2-acetyl-sn-glycerol <=> CoA + 1-O-Alkyl-2-acetyl-3-acyl-sn-glycerol (R04363)
- trans-Cinnamoyl beta-D-glucoside + Ethanol <=> Ethyl cinnamate + D-Glucose (R04410)
- Acyl-[acyl-carrier protein] + 2-Acyl-3-O-(beta-D-galactosyl)-sn-glycerol <=> Acyl-carrier protein + 1,2-Diacyl-3-beta-D-galactosyl-sn-glycerol (R04473)
- 2 1,2-Diacyl-3-beta-D-galactosyl-sn-glycerol <=> 2-Acyl-3-O-(beta-D-galactosyl)-sn-glycerol + Acyl1-monogalactosyl-diacylglycerol (R04474)
- 5-(4-Acetoxybut-1-ynyl)-2,2'-bithiophene + H2O <=> 5-(4-Hydroxybut-1-ynyl)-2,2'-bithiophene + Acetate (R04490)
- Phosphatidylcholine + Retinol-(cellular-retinol-binding-protein) <=> 2-Acyl-sn-glycero-3-phosphocholine + Retinyl-ester-(cellular-retinol-binding-protein) (R04514)
- Malonyl-CoA + Apigenin 7-O-[beta-D-apiosyl-(1->2)-beta-D-glucoside] <=> CoA + Malonylapiin (R04618)
- Aminoacyl-tRNA + Phosphatidylglycerol <=> Aminoacyl-phosphatidylglycerol + tRNA (R04684)
- Acyl-[acyl-carrier protein] + 2-Acyl-sn-glycero-3-phosphoethanolamine <=> Acyl-carrier protein + Phosphatidylethanolamine (R04864)
- trans-Cinnamoyl beta-D-glucoside + Propane-1-ol <=> Propyl cinnamate + D-Glucose (R05061)
- p-Coumaroyl-CoA + Anthocyanidin-3,5-diglucoside <=> CoA + Anthocyanidin 3-glucoside-5-hydroxycinnamoylglucoside (R05163)
- Deacetylcephalosporin C + Carbamoyl phosphate <=> O-Carbamoyl-deacetylcephalosporin C + Orthophosphate (R05230)
- Phospholipid + 1,2-Diacyl-sn-glycerol <=> Lysophospholipid + Triacylglycerol (R05333)
- Chlorophyll a + H2O <=> Chlorophyllide + Phytol (R05618)
- Cyanidin 3-O-glucoside + p-Coumaroyl-CoA <=> Cyanidin 3-O-(6-O-p-coumaroyl)glucoside + CoA (R06544)
- Cyanidin 3,5-O-diglucoside + p-Coumaroyl-CoA <=> Cyanidin 3-O-(6-O-p-coumaroyl)glucoside-5-O-glucoside + CoA (R06545)
- Biochanin A-beta-D-glucoside + Malonyl-CoA <=> Biochanin A 7-O-(6-O-malonyl-beta-D-glucoside) + CoA (R06796)
- Isoquercitrin + Malonyl-CoA <=> Quercetin 3-O-(6-O-malonyl-beta-D-glucoside) + CoA (R06797)
- Pelargonidin 3-O-(6-caffeoyl-beta-D-glucoside) 5-O-beta-D-glucoside + Malonyl-CoA <=> 4'''-Demalonylsalvianin + CoA (R06799)
- Pelargonidin 3-O-glucoside + Malonyl-CoA <=> Pelargonidin 3-O-(6-O-malonyl-beta-D-glucoside) + CoA (R06801)
- Kaempferol 3-sophorotrioside + p-Coumaroyl-CoA <=> Kaempferol 3-O-[6-(4-coumaroyl)-beta-D-glucosyl-(1->2)-beta-D-glucosyl-(1->2)-beta-D-glucoside] + CoA (R06806)
- Cyanidin 3-O-glucoside + Malonyl-CoA <=> Cyanidin 3-O-(6-O-malonyl-beta-D-glucoside) + CoA (R06817)
- Apigenin 7-O-beta-D-glucoside + Malonyl-CoA <=> Apigenin 7-(6''-malonylglucoside) + CoA (R06821)
- 2 alpha,alpha'-Trehalose 6-mycolate <=> alpha,alpha-Trehalose + alpha,alpha'-Trehalose 6,6'-bismycolate (R07248)

Pathways:
- Cutin, suberine and wax biosynthesis (rn00073)
- Mycolic acid biosynthesis (rn00074)
- Aflatoxin biosynthesis (rn00254)
- Cysteine and methionine metabolism (rn00270)
- Penicillin and cephalosporin biosynthesis (rn00311)
- Neomycin, kanamycin and gentamicin biosynthesis (rn00524)
- Glycerolipid metabolism (rn00561)
- Glycerophospholipid metabolism (rn00564)
- Ether lipid metabolism (rn00565)
- alpha-Linolenic acid metabolism (rn00592)
- Retinol metabolism (rn00830)
- Indole alkaloid biosynthesis (rn00901)
- Carotenoid biosynthesis (rn00906)
- Sulfur metabolism (rn00920)
- Phenylpropanoid biosynthesis (rn00940)
- Anthocyanin biosynthesis (rn00942)
- Isoflavonoid biosynthesis (rn00943)
- Flavone and flavonol biosynthesis (rn00944)
- Betalain biosynthesis (rn00965)
- Drug metabolism - cytochrome P450 (rn00982)
- Biosynthesis of various antibiotics (rn00998)
- Metabolic pathways (rn01100)
- Biosynthesis of secondary metabolites (rn01110)
- Microbial metabolism in diverse environments (rn01120)
- Carbon metabolism (rn01200)
- Biosynthesis of amino acids (rn01230)

Orthologs:
- O-palmitoleoyl transferase [EC:2.3.1.250] (K00181)
- choline O-acetyltransferase [EC:2.3.1.6] (K00623)
- glycerol-3-phosphate O-acyltransferase 1/2 [EC:2.3.1.15] (K00629)
- glycerol-3-phosphate O-acyltransferase [EC:2.3.1.15] (K00630)
- glycerol-3-phosphate O-acyltransferase [EC:2.3.1.15] (K00631)
- wax synthase / diacylglycerol O-acyltransferase [EC:2.3.1.75 2.3.1.20] (K00635)
- serine O-acetyltransferase [EC:2.3.1.30] (K00640)
- homoserine O-acetyltransferase/O-succinyltransferase [EC:2.3.1.31 2.3.1.46] (K00641)
- glyceronephosphate O-acyltransferase [EC:2.3.1.42] (K00649)
- homoserine O-succinyltransferase/O-acetyltransferase [EC:2.3.1.46 2.3.1.31] (K00651)
- phosphatidylcholine-retinol O-acyltransferase [EC:2.3.1.135] (K00678)
- phospholipid:diacylglycerol acyltransferase [EC:2.3.1.158] (K00679)
- carboxylesterase 1 [EC:3.1.1.1] (K01044)
- triacylglycerol lipase [EC:3.1.1.3] (K01046)
- acetylcholinesterase [EC:3.1.1.7] (K01049)
- acylglycerol lipase [EC:3.1.1.23] (K01054)
- phospholipase A1/A2 [EC:3.1.1.32 3.1.1.4] (K01058)
- cephalosporin-C deacetylase [EC:3.1.1.41] (K01060)
- N-acetylneuraminate 9-O-acetyltransferase [EC:2.3.1.45] (K03377)
- carboxylesterase 2 [EC:3.1.1.1 3.1.1.84 3.1.1.56] (K03927)
- hydroxymethyl cephem carbamoyltransferase [EC:2.1.3.7] (K04128)
- acyl-[acyl-carrier-protein]-phospholipid O-acyltransferase / long-chain-fatty-acid--[acyl-carrier-protein] ligase [EC:2.3.1.40 6.2.1.20] (K05939)
- lysophospholipase I [EC:3.1.1.5] (K06128)
- lysophospholipase III [EC:3.1.1.5] (K06129)
- cGAMP-activated phospholipase [EC:3.1.1.32 3.1.1.-] (K06900)
- chlorophyllase [EC:3.1.1.14] (K08099)
- acyl phosphate:glycerol-3-phosphate acyltransferase [EC:2.3.1.275] (K08591)
- serine carboxypeptidase-like 19 [EC:3.4.16.- 2.3.1.91] (K09756)
- glycosyl-4,4'-diaponeurosporenoate acyltransferase [EC:2.3.1.-] (K10212)
- diacylglycerol O-acyltransferase 1 [EC:2.3.1.20 2.3.1.75 2.3.1.76] (K11155)
- diacylglycerol O-acyltransferase 2-like protein 4 [EC:2.3.1.75 2.3.1.76] (K11156)
- patatin-like phospholipase domain-containing protein 4 [EC:3.1.1.-] (K11157)
- diacylglycerol O-acyltransferase 2 [EC:2.3.1.20 2.3.1.75] (K11160)
- bile salt-stimulated lipase [EC:3.1.1.3 3.1.1.13] (K12298)
- polyketide synthase 13 (K12437)
- deacetylcephalosporin-C acetyltransferase [EC:2.3.1.175] (K12747)
- anthocyanin 3-O-glucoside-6''-O-malonyltransferase [EC:2.3.1.171] (K12931)
- anthocyanin 5-O-glucoside-6'''-O-malonyltransferase [EC:2.3.1.172] (K12934)
- anthocyanin 5-aromatic acyltransferase [EC:2.3.1.153] (K12936)
- lipid IVA palmitoyltransferase [EC:2.3.1.251] (K12973)
- isoflavone 7-O-glucoside-6''-O-malonyltransferase [EC:2.3.1.115] (K13264)
- glycerol-3-phosphate O-acyltransferase 3/4 [EC:2.3.1.15] (K13506)
- glycerol-3-phosphate O-acyltransferase / dihydroxyacetone phosphate acyltransferase [EC:2.3.1.15 2.3.1.42] (K13507)
- glycerol-3-phosphate acyltransferase [EC:2.3.1.15 2.3.1.198] (K13508)
- patatin-like phospholipase domain-containing protein 3 [EC:3.1.1.3 2.3.1.-] (K13534)
- phosphatidylserine sn-1 acylhydrolase [EC:3.1.1.111] (K13618)
- pancreatic triacylglycerol lipase [EC:3.1.1.3] (K14073)
- pancreatic lipase-related protein 1 [EC:3.1.1.3] (K14074)
- pancreatic lipase-related protein 2 [EC:3.1.1.3] (K14075)
- pancreatic lipase-related protein 3 [EC:3.1.1.3] (K14076)
- gastric triacylglycerol lipase [EC:3.1.1.3] (K14452)
- 2-acylglycerol O-acyltransferase 3 [EC:2.3.1.20 2.3.1.22] (K14456)
- chlorobactene lauroyltransferase (K14598)
- phospholipase B1, membrane-associated [EC:3.1.1.4 3.1.1.5] (K14621)
- TAG lipase / steryl ester hydrolase / phospholipase A2 / LPA acyltransferase [EC:3.1.1.3 3.1.1.13 3.1.1.4 2.3.1.51] (K14674)
- TAG lipase / lysophosphatidylethanolamine acyltransferase [EC:3.1.1.3 2.3.1.-] (K14675)
- lysophospholipid hydrolase [EC:3.1.1.5] (K14676)
- omega-hydroxypalmitate O-feruloyl transferase [EC:2.3.1.188] (K15400)
- wax-ester synthase / diacylglycerol O-acyltransferase [EC:2.3.1.75 2.3.1.20] (K15406)
- patatin-like phospholipase domain-containing protein 2 [EC:3.1.1.3] (K16816)
- HRAS-like suppressor 3 [EC:3.1.1.32 3.1.1.4] (K16817)
- phospholipase A1 [EC:3.1.1.32] (K16818)
- coniferyl alcohol acyltransferase [EC:2.3.1.-] (K17054)
- versiconal hemiacetal acetate esterase [EC:3.1.1.94] (K17648)
- lipase ATG15 [EC:3.1.1.3] (K17900)
- diacylglycerol O-acyltransferase / trehalose O-mycolyltransferase / mycolyltransferase Ag85 [EC:2.3.1.20 2.3.1.122 2.3.1.-] (K18851)
- (Z)-3-hexen-1-ol acetyltransferase [EC:2.3.1.195] (K18858)
- serine/homoserine O-acetyltransferase [EC:2.3.1.30 2.3.1.31] (K19726)
- O-palmitoleoyl-L-serine hydrolase [EC:3.1.1.98] (K19882)
- nebramycin 5' synthase [EC:6.1.2.2] (K20579)
- mono(ethylene terephthalate) hydrolase [EC:3.1.1.102] (K21105)
- anthocyanidin 3-O-glucoside 6''-O-acyltransferase [EC:2.3.1.215] (K21383)
- hepatic triacylglycerol lipase [EC:3.1.1.3] (K22283)
- endothelial lipase [EC:3.1.1.3] (K22284)
- phosphatidylinositol dimannoside acyltransferase [EC:2.3.1.265] (K22311)
- phospholipase A1 [EC:3.1.1.32] (K22389)
- ethanol O-acetyltransferase [EC:2.3.1.268] (K22586)
- diglucosylglycerate octanoyltransferase [EC:2.3.1.273] (K22797)
- diacylglycerol O-acyltransferase 2, plant [EC:2.3.1.20] (K22848)
- diacylglycerol O-acyltransferase 3, plant [EC:2.3.1.20] (K22849)
- serine O-acetyltransferase [EC:2.3.1.30] (K23304)
- abhydrolase domain-containing protein 16A [EC:3.1.1.23 3.1.-.-] (K25824)
- trehalose dimycolate hydrolase (K27308)
- trehalose dimycolate hydrolase (K27359)
- diacylglycerol/phytol O-acyltransferase [EC:2.3.1.20 2.3.1.314] (K27538)
- diacylglycerol/phytol O-acyltransferase [EC:2.3.1.20 2.3.1.314] (K27539)
- stemmadenine O-acetyltransferase [EC:2.3.1.323] (K27791)
- acylglycerol lipase [EC:3.1.1.23] (K28801)
